WSC3 (SGD:S000005465)
GO-CAM causal activity model. Organism: Saccharomyces cerevisiae S288C.

Annotated activities:
- WSC3 acts in response to heat [mutant phenotype: PMID 10348843]
- WSC3 acts in pexophagy [mutant phenotype: PMID 20385774]
- WSC3 acts in Rho protein signal transduction [mutant phenotype: PMID 10348843]
- WSC3 has transmembrane signaling receptor activity [mutant phenotype: PMID 10430578]
Other statements:
- WSC3 (located in fungal-type vacuole) [high throughput direct assay: PMID 26928762]
- WSC3 (located in mating projection tip) [high throughput direct assay: PMID 19053807]
- WSC3 (located in plasma membrane) [direct assay: PMID 27337501]